A compound

[Properties]
- Formula: C2H5N
- Exact mass: 43.0422
- Mol weight: 43.07

This compound is Aziridine.
KEGG compound C11687

[Cross-references]
- CAS: 151-56-4
- PubChem: 13852
- ChEBI: 30969
- NIKKAJI: J2.966A
